Organism: Homo sapiens
Source: CORUM
Cell line: Sf9 cells
Purification: coimmunoprecipitation
Reference: PMID 25733868

Subunits (3):
- GNAS (GNAS complex locus): Guanine nucleotide-binding protein G(s) subunit alpha isoforms short
- GNB4 (G protein subunit beta 4): Guanine nucleotide-binding protein subunit beta-4
- GNG7 (G protein subunit gamma 7): Guanine nucleotide-binding protein G(I)/G(S)/G(O) subunit gamma-7

Complex: Heterotrimeric G protein complex (GNAS-L, GNB4, GNG7)
GNAS is alternatively spliced, the variant in this complex is GNAS-L.
Synonyms: GNAS-L-GNB4-GNG7 complex; G protein alpha-beta-gamma trimer; G-protein alpha(s)-L-beta4-gamma7 complex
Functions: heterotrimeric G-protein complex; signal transduction; regulation of G protein-coupled receptor signaling pathway
